RHEA:62328: (+)-isomalbrancheamide B + FADH2 + chloride + O2 = (+)-malbrancheamide + FAD + 2 H2O

Left side:
- (+)-isomalbrancheamide B [(+)-isomalbrancheamide B(1+)]: CHEBI:145678; formula C21H25ClN3O, charge 1; SMILES CC1(C)c2[nH]c3ccc(Cl)cc3c2C[C@@]23C[NH+]4CCC[C@]4(C[C@@H]12)C(=O)N3
- FADH2 [FADH2(2−)]: CHEBI:58307; formula C27H33N9O15P2, charge -2; SMILES Cc1cc2c(cc1C)N(C[C@H](O)[C@H](O)[C@H](O)COP(=O)([O-])OP(=O)([O-])OC[C@H]1O[C@@H](n3cnc4c(N)ncnc43)[C@H](O)[C@@H]1O)c1[nH]c(=O)[nH]c(=O)c1N2
- chloride: CHEBI:17996; formula Cl, charge -1; SMILES [Cl-]
- O2 [dioxygen]: CHEBI:15379; formula O2, charge 0; SMILES O=O
Right side:
- (+)-malbrancheamide [(+)-malbrancheamide(1+)]: CHEBI:145651; formula C21H24Cl2N3O, charge 1; SMILES CC1(C)c2[nH]c3cc(Cl)c(Cl)cc3c2C[C@@]23C[NH+]4CCC[C@]4(C[C@@H]12)C(=O)N3
- FAD [FAD(3−)]: CHEBI:57692; formula C27H30N9O15P2, charge -3; SMILES Cc1cc2nc3c(=O)[n-]c(=O)nc-3n(C[C@H](O)[C@H](O)[C@H](O)COP(=O)([O-])OP(=O)([O-])OC[C@H]3O[C@@H](n4cnc5c(N)ncnc54)[C@H](O)[C@@H]3O)c2cc1C
- 2 x H2O [water]: CHEBI:15377; formula H2O, charge 0; SMILES O
Reaction SMILES (left to right): [H][C@@]12C[C@]34CCC[NH+]3C[C@@]1(CC1=C(NC3=CC=C(Cl)C=C31)C2(C)C)NC4=O.CC1=CC2=C(C=C1C)N(C[C@H](O)[C@H](O)[C@H](O)COP(=O)([O-])OP(=O)([O-])OC[C@H]1O[C@@H](N3C=NC4=C3N=CN=C4N)[C@H](O)[C@@H]1O)C1=C(N2)C(=O)NC(=O)N1.[Cl-].O=O>>[H][C@@]12C[C@]34CCC[NH+]3C[C@@]1(CC1=C(NC3=CC(Cl)=C(Cl)C=C31)C2(C)C)NC4=O.CC1=CC2=C(C=C1C)N(C[C@H](O)[C@H](O)[C@H](O)COP(=O)([O-])OP(=O)([O-])OC[C@H]1O[C@@H](N3C=NC4=C3N=CN=C4N)[C@H](O)[C@@H]1O)C1=NC(=O)[N-]C(=O)C1=N2.[H]O[H].[H]O[H]
Status: approved, chemically balanced.
Comment: RHEA:62328 part of RHEA:62296

Enzymes curated in Swiss-Prot (1 proteins, 1 organisms):
- Malbranchea aurantiaca: malA, Flavin-dependent halogenase malA (L0E155; physiological direction left-to-right; experimental; PMID:28777910)

Literature: PMID:28777910, PMID:31548667
